A human gene variant entry

[Variations]
* polymorphism; OmimVar: 113730

[Networks]
* Thermogenesis (nt06529)

[Diseases]
* Genetic obesity (H02106)

This variant is UCP1 polymorphism.
KEGG variant 7350v1, Homo sapiens
Type: Loss of function
Gene: UCP1  uncoupling protein 1

[References]
* Chathoth S et al. Association of Uncoupling Protein 1 (UCP1) gene polymorphism with obesity: a case-control study. BMC Med Genet 19:203 (2018) PMID:30458724
